Pias3: innate immunity interactions
Curated in InnateDB. Organism: Mus musculus.

Rela physically associates with Pias3 (physical association). anti bait coimmunoprecipitation, T cell, hybridoma cell line, PMID 15155458
Smap2 physically associates with Pias3 (physical association). two hybrid, PMID 18413247